Pathway: chorismate biosynthesis
Organism: Staphylococcus aureus (strain JH9)

Class: Metabolic intermediate biosynthesis

Sub-pathway: chorismate from D-erythrose 4-phosphate and phosphoenolpyruvate
Step 2 of 7: 3-dehydroquinate synthase, gene aroB (SaurJH9_1524), UniProt A5ISZ5, EC 4.2.3.4
  7-phospho-2-dehydro-3-deoxy-D-arabino-heptonate = 3-dehydroquinate + phosphate [RHEA:21968]
  Cofactors: Co(2+), Zn(2+), NAD(+)
  Location: Cytoplasm
  Function: Catalyzes the conversion of 3-deoxy-D-arabino-heptulosonate 7-phosphate (DAHP) to dehydroquinate (DHQ).
  Evidence for the pathway: by sequence model
Step 3 of 7: 3-dehydroquinate dehydratase, gene aroD (SaurJH9_0828), UniProt A5IR07, EC 4.2.1.10
  3-dehydroquinate = 3-dehydroshikimate + H2O [RHEA:21096]
  Evidence for the pathway: by sequence model
Step 4 of 7: Shikimate dehydrogenase (NADP(+)), gene aroE (SaurJH9_1653), UniProt A5ITC3, EC 1.1.1.25
  shikimate + NADP(+) = 3-dehydroshikimate + NADPH + H(+) [RHEA:17737]
  Function: Involved in the biosynthesis of the chorismate, which leads to the biosynthesis of aromatic amino acids. Catalyzes the reversible NADPH linked reduction of 3-dehydroshikimate (DHSA) to yield shikimate (SA).
  Evidence for the pathway: by sequence model
Step 5 of 7: Shikimate kinase, gene aroK (SaurJH9_1596), UniProt A5IT66, EC 2.7.1.71
  shikimate + ATP = 3-phosphoshikimate + ADP + H(+) [RHEA:13121]
  Cofactors: Mg(2+)
  Location: Cytoplasm
  Evidence for the pathway: by sequence model
Step 6 of 7: 3-phosphoshikimate 1-carboxyvinyltransferase, gene aroA (SaurJH9_1523), UniProt A5ISZ4, EC 2.5.1.19
  3-phosphoshikimate + phosphoenolpyruvate => 5-O-(1-carboxyvinyl)-3-phosphoshikimate + phosphate [RHEA:21256]
  Location: Cytoplasm
  Evidence for the pathway: by sequence model
Step 7 of 7: Chorismate synthase, gene aroC (SaurJH9_1525), UniProt A5ISZ6, EC 4.2.3.5
  5-O-(1-carboxyvinyl)-3-phosphoshikimate = chorismate + phosphate [RHEA:21020]
  Cofactors: FMNH2
  Evidence for the pathway: by sequence model
